Capsaicin (part 3 of 3)
Homo sapiens, Comparative Toxicogenomics Database, MeSH D002211

- Capsaicin inhibits the reaction [Curcumin results in increased apoptotic process], in HL-60 Cells (PMID 15465643)
- Capsaicin results in increased apoptotic process, in Jurkat Cells (PMID 9580328)
- Capsaicin results in increased apoptotic process, in T-Lymphocytes, Cell Line, Tumor (PMID 9580328)
- Capsaicin results in increased apoptotic process, in Liver, Cell Line, Tumor (PMID 11275362)
- Capsaicin results in increased apoptotic process, in Breast, Cell Line, Transformed (PMID 12478662, 15460446)
- Capsaicin results in increased apoptotic process, in Melanocytes, Cell Line, Tumor (PMID 16188123)
- Capsaicin results in increased apoptotic process, in Stomach, Cell Line, Tumor (PMID 17292493)
- Capsaicin results in increased apoptotic process, in Stomach, Epithelial Cells, Cell Line (PMID 17292493)
- Capsaicin results in increased apoptotic process, in Prostate, Cell Line, Tumor (PMID 17828457)
- Capsaicin results in increased apoptotic process, in Brain, Cell Line, Tumor (PMID 18405923)
- Capsaicin results in increased apoptotic process, in Pancreas, Cell Line, Tumor (PMID 19002586, 21647434)
- Capsaicin results in increased apoptotic process, in Pancreas (PMID 19002586)
- Capsaicin results in increased apoptotic process, in Plasma Cells, Cell Line, Tumor (PMID 19116139)
- Capsaicin results in increased apoptotic process, in Breast, Cell Line, Tumor (PMID 19212624)
- Capsaicin results in increased apoptotic process, in Colon, Cell Line, Tumor (PMID 19381455)
- Capsaicin results in increased apoptotic process, in Urinary Bladder, Cell Line, Tumor (PMID 19502594)
- Capsaicin results in increased apoptotic process, in Colon, Cells (PMID 20110283)
- Capsaicin results in increased apoptotic process, in HeLa Cells (PMID 20510015)
- Capsaicin results in increased apoptotic process, in Breast, Cell Line (PMID 20371669)
- Capsaicin results in increased apoptotic process, in Kidney, Cells (PMID 14550768)
- Capsaicin results in increased apoptotic process, in HT29 Cells (PMID 15383218)
- Capsaicin results in increased apoptotic process, in B-Lymphocytes, Cell Line (PMID 8891335)
- Capsaicin results in increased apoptotic process, in Hep G2 Cells (PMID 34939720)
- Capsaicin results in increased apoptotic process, in Hepatocytes, Cell Line (PMID 34939720)
- [Capsaicin results in increased apoptotic process] which affects the cleavage of CASP3 protein, in Hepatocytes, Cell Line (PMID 34939720)
- [Capsaicin results in increased apoptotic process] which affects the expression of BAX protein, in Hepatocytes, Cell Line (PMID 34939720)
- [Capsaicin results in increased apoptotic process] which affects the expression of BCL2 protein, in Hepatocytes, Cell Line (PMID 34939720)
- [Capsaicin results in increased apoptotic process] which results in decreased expression of BCL2 protein, in Hep G2 Cells (PMID 34939720)
- [Capsaicin results in increased apoptotic process] which results in increased cleavage of CASP3 protein, in Hep G2 Cells (PMID 34939720)
- [Capsaicin results in increased apoptotic process] which results in increased expression of BAX protein, in Hep G2 Cells (PMID 34939720)
- capsazepine inhibits the reaction [Capsaicin results in increased apoptotic process], in Urinary Bladder, Cell Line, Tumor (PMID 19502594)
- CAT protein inhibits the reaction [Capsaicin results in increased apoptotic process], in Pancreas, Cell Line, Tumor (PMID 21647434)
- coenzyme Q10 inhibits the reaction [Capsaicin results in increased apoptotic process], in B-Lymphocytes, Cell Line (PMID 8891335)
- Cyclosporine inhibits the reaction [Capsaicin results in increased apoptotic process], in Jurkat Cells (PMID 9580328)
- Cyclosporine inhibits the reaction [Capsaicin results in increased apoptotic process], in Kidney, Cells (PMID 14550768)
- Cyclosporine inhibits the reaction [Capsaicin results in increased apoptotic process], in B-Lymphocytes, Cell Line (PMID 8891335)
- MAPK8 protein affects the reaction [Capsaicin results in increased apoptotic process], in Breast, Cell Line, Transformed (PMID 12478662)
- N-(3-methoxyphenyl)-4-chlorocinnamanilide inhibits the reaction [Capsaicin results in increased apoptotic process], in Urinary Bladder, Cell Line, Tumor (PMID 19502594)
- pyrazolanthrone inhibits the reaction [Capsaicin results in increased apoptotic process], in Pancreas, Cell Line, Tumor (PMID 19002586)
- SDZ 214-103 inhibits the reaction [Capsaicin results in increased apoptotic process], in B-Lymphocytes, Cell Line (PMID 8891335)
- SMPD2 protein affects the reaction [Capsaicin results in increased apoptotic process], in Prostate, Cell Line, Tumor (PMID 17828457)
- Tacrolimus inhibits the reaction [Capsaicin results in increased apoptotic process], in B-Lymphocytes, Cell Line (PMID 8891335)
- TF protein inhibits the reaction [Capsaicin results in increased apoptotic process], in B-Lymphocytes, Cell Line (PMID 8891335)
- TRPV1 protein affects the reaction [Capsaicin results in increased apoptotic process], in Urinary Bladder, Cell Line, Tumor (PMID 19502594)
- TRPV6 protein promotes the reaction [Capsaicin results in increased apoptotic process], in Stomach, Epithelial Cells, Cell Line (PMID 17292493)
- Capsaicin affects ATP metabolic process, in Hep G2 Cells, Cytoplasm (PMID 34642769)
- [Capsaicin affects ATP metabolic process] which results in decreased abundance of Adenosine Triphosphate, in Hep G2 Cells, Cytoplasm (PMID 34642769)
- 3-methyladenine inhibits the reaction [Capsaicin results in increased autophagy], in Breast, Cell Line, Tumor (PMID 20371669)
- bafilomycin A1 inhibits the reaction [Capsaicin results in increased autophagy], in Breast, Cell Line, Tumor (PMID 20371669)
- Capsaicin results in increased autophagy, in Breast, Cell Line, Tumor (PMID 20371669)
- 8-bromocyclic GMP inhibits the reaction [[Capsaicin results in increased activity of TRPV1 protein] which results in increased calcium ion import], in HEK293 Cells (PMID 30424709)
- [Capsaicin results in increased activity of TRPV1 protein] which results in increased calcium ion import, in HEK293 Cells (PMID 30424709, 31096838)
- [[Capsaicin results in increased activity of TRPV1 protein] which results in increased calcium ion import] which results in increased uptake of Calcium, in HEK293 Cells (PMID 31096838)
- capsazepine inhibits the reaction [[[Capsaicin results in increased activity of TRPV1 protein] which results in increased calcium ion import] which results in increased uptake of Calcium], in HEK293 Cells (PMID 31096838)
- Capsaicin results in decreased cell cycle, in Urinary Bladder, Cell Line, Tumor (PMID 19502594, 20646592)
- Capsaicin results in decreased cell cycle, in Breast, Cell Line, Tumor (PMID 20371669)
- capsazepine inhibits the reaction [Capsaicin results in decreased cell cycle], in Urinary Bladder, Cell Line, Tumor (PMID 19502594)
- N-(3-methoxyphenyl)-4-chlorocinnamanilide inhibits the reaction [Capsaicin results in decreased cell cycle], in Urinary Bladder, Cell Line, Tumor (PMID 19502594)
- TRPV1 protein affects the reaction [Capsaicin results in decreased cell cycle], in Urinary Bladder, Cell Line, Tumor (PMID 19502594)
- Capsaicin results in increased cell death, in Urinary Bladder, Cell Line, Tumor (PMID 19592070)
- Capsaicin results in increased cell death, in MCF-7 Cells (PMID 22560901)
- capsazepine inhibits the reaction [Capsaicin results in increased cell death], in Urinary Bladder, Cell Line, Tumor (PMID 19592070)
- 1-(5-Isoquinolinesulfonyl)-2-Methylpiperazine inhibits the reaction [Calcitriol promotes the reaction [Capsaicin results in increased cell differentiation]], in HL-60 Cells (PMID 11408028)
- 1-(5-Isoquinolinesulfonyl)-2-Methylpiperazine inhibits the reaction [Capsaicin promotes the reaction [Calcitriol results in increased cell differentiation]], in HL-60 Cells (PMID 11408028)
- 1-(5-Isoquinolinesulfonyl)-2-Methylpiperazine inhibits the reaction [Capsaicin promotes the reaction [Tretinoin results in increased cell differentiation]], in HL-60 Cells (PMID 11408028)
- 1-(5-Isoquinolinesulfonyl)-2-Methylpiperazine inhibits the reaction [Tretinoin promotes the reaction [Capsaicin results in increased cell differentiation]], in HL-60 Cells (PMID 11408028)
- 2-(2-amino-3-methoxyphenyl)-4H-1-benzopyran-4-one inhibits the reaction [Calcitriol promotes the reaction [Capsaicin results in increased cell differentiation]], in HL-60 Cells (PMID 11408028)
- 2-(2-amino-3-methoxyphenyl)-4H-1-benzopyran-4-one inhibits the reaction [Capsaicin promotes the reaction [Calcitriol results in increased cell differentiation]], in HL-60 Cells (PMID 11408028)
- 2-(2-amino-3-methoxyphenyl)-4H-1-benzopyran-4-one inhibits the reaction [Capsaicin promotes the reaction [Tretinoin results in increased cell differentiation]], in HL-60 Cells (PMID 11408028)
- 2-(2-amino-3-methoxyphenyl)-4H-1-benzopyran-4-one inhibits the reaction [Tretinoin promotes the reaction [Capsaicin results in increased cell differentiation]], in HL-60 Cells (PMID 11408028)
- bisindolylmaleimide I inhibits the reaction [Calcitriol promotes the reaction [Capsaicin results in increased cell differentiation]], in HL-60 Cells (PMID 11408028)
- bisindolylmaleimide I inhibits the reaction [Capsaicin promotes the reaction [Calcitriol results in increased cell differentiation]], in HL-60 Cells (PMID 11408028)
- bisindolylmaleimide I inhibits the reaction [Capsaicin promotes the reaction [Tretinoin results in increased cell differentiation]], in HL-60 Cells (PMID 11408028)
- bisindolylmaleimide I inhibits the reaction [Tretinoin promotes the reaction [Capsaicin results in increased cell differentiation]], in HL-60 Cells (PMID 11408028)
- Calcitriol promotes the reaction [Capsaicin results in increased cell differentiation], in HL-60 Cells (PMID 11408028)
- Capsaicin promotes the reaction [Calcitriol results in increased cell differentiation], in HL-60 Cells (PMID 11408028)
- Capsaicin promotes the reaction [Tretinoin results in increased cell differentiation], in HL-60 Cells (PMID 11408028)
- Capsaicin results in increased cell differentiation, in Brain, Cell Line, Tumor (PMID 18405923)
- Capsaicin results in increased cell differentiation, in HL-60 Cells (PMID 11408028)
- chelerythrine inhibits the reaction [Calcitriol promotes the reaction [Capsaicin results in increased cell differentiation]], in HL-60 Cells (PMID 11408028)
- chelerythrine inhibits the reaction [Capsaicin promotes the reaction [Calcitriol results in increased cell differentiation]], in HL-60 Cells (PMID 11408028)
- chelerythrine inhibits the reaction [Capsaicin promotes the reaction [Tretinoin results in increased cell differentiation]], in HL-60 Cells (PMID 11408028)
- chelerythrine inhibits the reaction [Tretinoin promotes the reaction [Capsaicin results in increased cell differentiation]], in HL-60 Cells (PMID 11408028)
- Tretinoin promotes the reaction [Capsaicin results in increased cell differentiation], in HL-60 Cells (PMID 11408028)
- Capsaicin results in decreased cell growth, in Monocytes, Cell Line (PMID 30244119)
- 2-morpholin-4-yl-6-thianthren-1-yl-pyran-4-one inhibits the reaction [Capsaicin results in decreased cell population proliferation], in Urinary Bladder, Cell Line, Tumor (PMID 19502594)
- Acetylcysteine inhibits the reaction [Capsaicin results in decreased cell population proliferation], in Breast, Cell Line, Transformed (PMID 15460446)
- Capsaicin results in decreased cell population proliferation, in Liver, Cell Line, Tumor (PMID 11275362)
- Capsaicin results in decreased cell population proliferation, in Breast, Cell Line, Transformed (PMID 15460446)
- Capsaicin results in decreased cell population proliferation, in Prostate, Cell Line, Tumor (PMID 17828457)
- Capsaicin results in decreased cell population proliferation, in Pancreas (PMID 19002586)
- Capsaicin results in decreased cell population proliferation, in Colon, Cell Line, Tumor (PMID 19381455)
- Capsaicin results in decreased cell population proliferation, in Urinary Bladder, Cell Line, Tumor (PMID 19502594, 19592070, 20646592)
- Capsaicin results in decreased cell population proliferation, in HL-60 Cells (PMID 11408028)
- Capsaicin results in decreased cell population proliferation, in MCF-7 Cells (PMID 22560901)
- Capsaicin results in decreased cell population proliferation, in Hepatocytes, Cell Line (PMID 34939720)
- Capsaicin results in decreased cell population proliferation, in Hep G2 Cells (PMID 34939720)
- capsazepine inhibits the reaction [Capsaicin results in decreased cell population proliferation], in Urinary Bladder, Cell Line, Tumor (PMID 19502594, 19592070)
- [Genistein co-treated with Capsaicin] inhibits the reaction [Tetradecanoylphorbol Acetate results in decreased cell population proliferation], in Breast, Cell Line, Tumor (PMID 19723084)
- N-(3-methoxyphenyl)-4-chlorocinnamanilide inhibits the reaction [Capsaicin results in decreased cell population proliferation], in Urinary Bladder, Cell Line, Tumor (PMID 19502594)
- RAC1 affects the reaction [Capsaicin results in decreased cell population proliferation], in Breast, Cell Line, Transformed (PMID 15460446)
- TRPV1 protein affects the reaction [Capsaicin results in decreased cell population proliferation], in Urinary Bladder, Cell Line, Tumor (PMID 19502594)
- Capsaicin affects cellular calcium ion homeostasis, in Endometrium, Cell Line, Tumor (PMID 29441458)
- iodoresiniferatoxin inhibits the reaction [Capsaicin affects cellular calcium ion homeostasis], in Endometrium, Cell Line, Tumor (PMID 29441458)
- Capsaicin affects cellular metabolic process, in Hepatocytes, Cell Line (PMID 34939720)
- Capsaicin results in decreased cellular metabolic process, in Hep G2 Cells (PMID 34939720)
- Capsaicin results in increased cysteine-type endopeptidase activity, in Hep G2 Cells (PMID 34939720)
- Capsaicin results in increased cysteine-type endopeptidase activity, in Hepatocytes, Cell Line (PMID 34939720)
- Capsaicin results in increased detection of oxidative stress, in Hep G2 Cells (PMID 34939720)
- Capsaicin results in increased detection of oxidative stress, in Hepatocytes, Cell Line (PMID 34939720)
- [Capsaicin results in increased detection of oxidative stress] which results in increased abundance of 8-Hydroxy-2'-Deoxyguanosine, in Hep G2 Cells (PMID 34939720)
- [Capsaicin results in increased detection of oxidative stress] which results in increased abundance of 8-Hydroxy-2'-Deoxyguanosine, in Hepatocytes, Cell Line (PMID 34939720)
- Capsaicin affects glutathione metabolic process, in Hepatocytes, Cell Line (PMID 34939720)
- Capsaicin affects glutathione metabolic process, in Hep G2 Cells (PMID 34939720)
- [Capsaicin affects glutathione metabolic process] which affects the abundance of Glutathione, in Hepatocytes, Cell Line (PMID 34939720)
- [Capsaicin affects glutathione metabolic process] which results in decreased abundance of Glutathione, in Hep G2 Cells (PMID 34939720)
- Capsaicin results in increased histamine secretion mediated by immunoglobulin, in Skin (PMID 10417520)
- Capsaicin results in increased metabolic process, in Blood, Leukocytes, Mononuclear, Cells, Cultured (PMID 30244119)
- Capsaicin results in increased metabolic process, in Monocytes, Cell Line (PMID 30244119)
- Capsaicin results in increased metabolic process, in Monocytes, Cells, Cultured (PMID 30244119)
- iodoresiniferatoxin inhibits the reaction [Capsaicin results in increased metabolic process], in Monocytes, Cell Line (PMID 30244119)
- iodoresiniferatoxin inhibits the reaction [Capsaicin results in increased metabolic process], in Monocytes, Cells, Cultured (PMID 30244119)
- iodoresiniferatoxin inhibits the reaction [Capsaicin results in increased metabolic process], in Blood, Leukocytes, Mononuclear, Cells, Cultured (PMID 30244119)
- Capsaicin results in increased monoatomic ion transport, in Breast, Cell Line, Tumor (PMID 19212624)
- Capsaicin results in increased positive regulation of autophagy, in Kidney, Cell Line, Tumor (PMID 36044967)
- Capsaicin results in increased positive regulation of calcium ion import across plasma membrane, in Podocytes, Cell Line (PMID 28945920)
- [TRPV1 protein results in increased susceptibility to Capsaicin] which results in increased positive regulation of calcium ion import across plasma membrane, in HEK293 Cells (PMID 29658714)
- bafilomycin A1 inhibits the reaction [Capsaicin results in decreased positive regulation of cell migration], in Kidney, Cell Line, Tumor (PMID 36044967)
- Capsaicin results in decreased positive regulation of cell migration, in Kidney, Cell Line, Tumor (PMID 36044967)
- [Capsaicin results in increased activity of TRPA1 protein] which results in increased positive regulation of cytosolic calcium ion concentration, in HEK293 Cells (PMID 29054683)
- [Capsaicin results in increased activity of TRPM8 protein] which results in increased positive regulation of cytosolic calcium ion concentration, in HEK293 Cells (PMID 29054683)
- [Capsaicin results in increased activity of TRPV1 protein] which results in increased positive regulation of cytosolic calcium ion concentration, in HEK293 Cells (PMID 29054683)
- Capsaicin results in increased positive regulation of cytosolic calcium ion concentration, in HEK293 Cells (PMID 29054683)
- Capsaicin results in increased positive regulation of cytosolic calcium ion concentration, in Cornea, Keratinocytes, Cell Line, Transformed (PMID 30524369)
- capsazepine inhibits the reaction [Capsaicin results in increased positive regulation of cytosolic calcium ion concentration], in Cornea, Keratinocytes, Cell Line, Transformed (PMID 30524369)
- Carnitine inhibits the reaction [Capsaicin results in increased positive regulation of cytosolic calcium ion concentration], in Cornea, Keratinocytes, Cell Line, Transformed (PMID 30524369)
- Capsaicin results in decreased positive regulation of epithelial to mesenchymal transition, in Kidney, Cell Line, Tumor (PMID 36044967)
- Capsaicin results in increased positive regulation of monoatomic ion transmembrane transport, in Cornea, Keratinocytes, Cell Line, Transformed (PMID 30524369)
- capsazepine inhibits the reaction [Capsaicin results in increased positive regulation of monoatomic ion transmembrane transport], in Cornea, Keratinocytes, Cell Line, Transformed (PMID 30524369)
- Carnitine inhibits the reaction [Capsaicin results in increased positive regulation of monoatomic ion transmembrane transport], in Cornea, Keratinocytes, Cell Line, Transformed (PMID 30524369)
- Capsaicin results in increased positive regulation of release of sequestered calcium ion into cytosol, in HEK293 Cells (PMID 30636360)
- TRPV1 promotes the reaction [Capsaicin results in increased positive regulation of release of sequestered calcium ion into cytosol], in HEK293 Cells (PMID 30636360)
- Capsaicin affects reactive oxygen species metabolic process, in Human Umbilical Vein Endothelial Cells (PMID 25603234)
- [Capsaicin co-treated with Isoflavones] results in decreased regulation of blood pressure, in Cardiovascular System (PMID 19502719)
- Acetylcysteine inhibits the reaction [Capsaicin results in decreased regulation of mitochondrial membrane potential], in Jurkat Cells (PMID 9580328)
- Acetylcysteine inhibits the reaction [Capsaicin results in decreased regulation of mitochondrial membrane potential], in Pancreas, Cell Line, Tumor (PMID 19002586)
- BCL2 protein inhibits the reaction [Capsaicin results in decreased regulation of mitochondrial membrane potential], in T-Lymphocytes, Cell Line, Tumor (PMID 9580328)
- Capsaicin affects regulation of mitochondrial membrane potential, in Prostate, Cell Line, Tumor (PMID 21647434)
- Capsaicin affects regulation of mitochondrial membrane potential, in Human Umbilical Vein Endothelial Cells (PMID 25603234)
- Capsaicin results in decreased regulation of mitochondrial membrane potential, in Jurkat Cells (PMID 9580328)
- Capsaicin results in decreased regulation of mitochondrial membrane potential, in T-Lymphocytes, Cell Line, Tumor (PMID 9580328)
- Capsaicin results in decreased regulation of mitochondrial membrane potential, in Pancreas, Cell Line, Tumor (PMID 19002586)
- Capsaicin results in decreased regulation of mitochondrial membrane potential, in Colon, Cell Line, Tumor (PMID 19381455)
- Capsaicin results in decreased regulation of mitochondrial membrane potential, in Urinary Bladder, Cell Line, Tumor (PMID 19502594, 19592070)
- capsazepine inhibits the reaction [Capsaicin results in decreased regulation of mitochondrial membrane potential], in Urinary Bladder, Cell Line, Tumor (PMID 19592070)
- CAT protein inhibits the reaction [Capsaicin affects regulation of mitochondrial membrane potential], in Prostate, Cell Line, Tumor (PMID 21647434)
- Cyclosporine inhibits the reaction [Capsaicin results in decreased regulation of mitochondrial membrane potential], in Jurkat Cells (PMID 9580328)
- EUK-134 inhibits the reaction [Capsaicin affects regulation of mitochondrial membrane potential], in Prostate, Cell Line, Tumor (PMID 21647434)
- Acetylcysteine inhibits the reaction [Capsaicin results in increased response to oxidative stress], in Prostate, Cell Line, Tumor (PMID 17828457)
- Acetylcysteine inhibits the reaction [Capsaicin results in increased response to oxidative stress], in Pancreas, Cell Line, Tumor (PMID 19002586)
- Capsaicin results in increased response to oxidative stress, in Jurkat Cells (PMID 9580328)
- Capsaicin results in increased response to oxidative stress, in T-Lymphocytes, Cell Line, Tumor (PMID 9580328)
- Capsaicin results in increased response to oxidative stress, in Breast, Cell Line, Transformed (PMID 15460446)
- Capsaicin results in increased response to oxidative stress, in Prostate, Cell Line, Tumor (PMID 17828457)
- Capsaicin results in increased response to oxidative stress, in Pancreas, Cell Line, Tumor (PMID 19002586, 21647434)
- Capsaicin results in increased response to oxidative stress, in Colon, Cell Line, Tumor (PMID 19381455)
- Capsaicin results in increased response to oxidative stress, in Urinary Bladder, Cell Line, Tumor (PMID 19592070)
- capsazepine inhibits the reaction [Capsaicin results in increased response to oxidative stress], in Urinary Bladder, Cell Line, Tumor (PMID 19592070)
- CAT protein inhibits the reaction [Capsaicin results in increased response to oxidative stress], in Pancreas, Cell Line, Tumor (PMID 21647434)
- EUK-134 inhibits the reaction [Capsaicin results in increased response to oxidative stress], in Pancreas, Cell Line, Tumor (PMID 21647434)
- Capsaicin inhibits the reaction [EDN1 protein results in increased vasodilation], in Skin (PMID 1382539, 9643615)
